Type: complex
Organism: Homo sapiens

Curated causal relations that act on it:
IFNG (Interferon gamma) up-regulates the activity of [this complex] by binding.
  Evidence (PMID 23898330; Homo sapiens, macrophage): In the classical model of IFNgamma signaling, dimeric IFNgamma cross-links the IFNGR1 receptor subunit that results in allosteric changes in receptor cytoplasmic domain. This results in movement of JAK2 from receptor subunit IFNGR2 to IFNGR1. The JAKs autophosphorylate and then phosphorylate IFNGR1 cytoplasmic domain. This results in binding, phosphorylation, and dimer formation of STAT1_. The dimeric STAT1_ dissociates from receptor and undergoes nuclear translocation via an intrinsic NLS for specific gene activation

JAK1 (Tyrosine-protein kinase JAK1) up-regulates the activity of [this complex] by phosphorylation.
  Evidence (PMID 19041276; Homo sapiens, macrophage): The activation of this signaling pathway involves the binding of IFN-g to two IFN-g receptor (IFN-gR) subunits, made up of respective IFNgR1:IFNgR2 pairs, which dimerize upon IFN-g binding to form the IFN-gR complex. Two JAKs, JAK1and JAK2,which bind to each IFN-gR subunits, respectively through their N-terminal domains, both become activated by tyrosine phosphorylation in a JAK2-dependent process.

JAK2 (Tyrosine-protein kinase JAK2) up-regulates the activity of [this complex] by phosphorylation.
  Evidence (PMID 23898330; Homo sapiens, macrophage): In the classical model of IFNgamma signaling, dimeric IFNgamma cross-links the IFNGR1 receptor subunit that results in allosteric changes in receptor cytoplasmic domain. This results in movement of JAK2 from receptor subunit IFNGR2 to IFNGR1. The JAKs autophosphorylate and then phosphorylate IFNGR1 cytoplasmic domain. This results in binding, phosphorylation, and dimer formation of STAT1_. The dimeric STAT1_ dissociates from receptor and undergoes nuclear translocation via an intrinsic NLS for specific gene activation

LMP2 (Latent membrane protein 2, Human herpesvirus 4 strain B95-8) destabilizes [this complex] (indirect).
  Evidence (PMID 19718044; Homo sapiens): The EBV-encoded Latent Membrane Proteins, LMP2A and LMP2B, Limit the Actions of Interferon by Targeting Interferon Receptors for Degradation. LMP2A and LMP2B increase the turnover and degradation of IFNAR1 and IFNGR1. LMP2A and LMP2B reduce the half-life of IFNAR1 and IFNGR1.

IFNGR1 (Interferon gamma receptor 1) is a component of [this complex].
  Evidence (PMID 19041276; Homo sapiens, macrophage): The activation of this signaling pathway involves the binding of IFN-g to two IFN-g receptor (IFN-gR) subunits, made up of respective IFNgR1:IFNgR2 pairs, which dimerize upon IFN-g binding to form the IFN-gR complex. Two JAKs, JAK1and JAK2,which bind to each IFN-gR subunits, respectively through their N-terminal domains, both become activated by tyrosine phosphorylation in a JAK2-dependent process.

IFNGR2 (Interferon gamma receptor 2) is a component of [this complex].
  Evidence (PMID 19041276; Homo sapiens, macrophage): The activation of this signaling pathway involves the binding of IFN-g to two IFN-g receptor (IFN-gR) subunits, made up of respective IFNgR1:IFNgR2 pairs, which dimerize upon IFN-g binding to form the IFN-gR complex. Two JAKs, JAK1and JAK2,which bind to each IFN-gR subunits, respectively through their N-terminal domains, both become activated by tyrosine phosphorylation in a JAK2-dependent process.

Regulated entity: IFNGR2/INFGR1
Identifier: SIGNOR-C142
Members: IFNGR1, IFNGR2